Complex: Tryptase beta-2 complex
Organism: Mus musculus
Complex Portal accession: CPX-3806
Also called: Tryptase beta-2 complex; Tryptase beta-3 complex; Tryptase beta-II complex; Tryptase beta-III complex
Assembly: Heterotetramer

A trypsin-like serine protease predominantly found in mast cells from which it is secreted as a complex with proteoglycans upon its coupled activation-degranulation response. Active only after proteolytic removal of the pro-domain and functions both, as tetramer and monomer. Both forms are activated allosterically: The teramer is activated by insertion of the n-terminus of each protomer into its neighbour’s “activation pocket” while the monomer requires acidic conditions and heparin binding. While heparin binding in the tetramer is not required for its activity it both stabilizes the tetramer and allosterically conditions its active site. Substrates are diverse and include VIP, PAR2, pro-stromelysin, pro-urokinase, fibrinogen, cathelicidin, and kininogen. The active cleft of the tetramer faces towards the centre of the pore thus restricting accessibility for large substrates while the heparin-activated monomer processes large substrates like fibrinogen. Substrate catalysis leads to activation or inhibition of downstream biological pathways depending on context. Tryptase beta-3 is an inactive allele of beta-2.

Properties: Flat tetramer that forms two distinct symmetry-related interfaces: The two large interfaces regulate the enzymatic activity while the two small interfaces provide the heparin binding sites.

Gene Ontology: proteolysis (GO:0006508); peptidase complex (GO:1905368); peptidase activity (GO:0008233)

Components:
Tpsb2 processed chain (Tryptase beta-2, UniProt P21845-PRO_0000027491), 4 copies

Ligands: 1 heparin (CHEBI:28304) per protomer
Evidence: biological system reconstruction evidence based on orthology evidence used in manual assertion (ECO:0005544)
References: PMID 19748655, PMID 10500112, PMID 18854315, PMID 18039527, PMID 16414069, PMID 12162961, PMID 15567416